A biochemical reaction

## Equation
Dimethylallyl diphosphate + L-Tyrosine <=> Diphosphate + 4-O-Dimethylallyl-L-tyrosine

## Compounds
- Diphosphate (C00013, H4P2O7)
- L-Tyrosine (C00082, C9H11NO3)
- Dimethylallyl diphosphate (C00235, C5H12O7P2)
- 4-O-Dimethylallyl-L-tyrosine (C20983, C14H19NO3)

## Substrate-product pairs
- L-Tyrosine / 4-O-Dimethylallyl-L-tyrosine (RC01372)

The reaction described above: dimethylallyl-diphosphate:L-tyrosine 4-O-dimethylallyltransferase
KEGG reaction R10968

## Enzymes
- 4-O-dimethylallyl-L-tyrosine synthase (EC 2.5.1.122)
